Metabolomic Landscape of Maize Plants Treated With a Microbial Biostimulant Under Well-Watered and Drought Conditions
A Metabolomic Landscape of Maize Plants Treated With a Microbial Biostimulant Under Well-Watered and Drought Conditions. Lerato Nephali, et al. Front Plant Sci. 2021;12:676632. PMC8210945, F5

Metabolic pathway analysis and mapping. (A) Topology map of glycine, serine and threonine metabolism. (B) Boxplots showing the quantification levels of selected phytohormones, abscisic acid and zeatin. (C) Amino acids and related metabolic pathways: infographics that show the quantitative changes of amino acids induced by PGPR and their relational properties to other pathways such as citrate (TCA) cycle, phenylpropanoid biosynthesis, polyamine synthesis and glycolysis and gluconeogenesis. C, control: naïve non-stressed; DS, naïve stressed plants; DS + P/PGPR, PGPR- treated stressed plants.
